Functional roles, each with the reactions it catalyses.

Carbamoyl-phosphate synthase small chain (EC 6.3.5.5)
  H2O + 2 ATP + L-Glutamine + H2CO3 <=> 2 ADP + Phosphate + L-Glutamate + 2 H+ + Carbamoylphosphate (rxn00414)

These steps belong to the SEED subsystem CBSS-306254.1.peg.1508.
Class: Clustering-based subsystems > Probably Pyrimidine biosynthesis-related